Organism: Sulfolobus acidocaldarius (strain ATCC 33909 / DSM 639 / JCM 8929 / NBRC 15157 / NCIMB 11770)

Sub-pathway: L-seryl-tRNA(Sec) from L-serine and tRNA(Sec)
Step 1 of 1: Serine--tRNA ligase, gene serS (Saci_1584), UniProt Q4J8I4, EC 6.1.1.11
  tRNA(Ser) + L-serine + ATP = L-seryl-tRNA(Ser) + AMP + diphosphate + H(+) [RHEA:12292]
  tRNA(Sec) + L-serine + ATP = L-seryl-tRNA(Sec) + AMP + diphosphate + H(+) [RHEA:42580]
  Location: Cytoplasm
  Evidence for the pathway: by sequence model

Pathway: selenocysteinyl-tRNA(Sec) biosynthesis (aminoacyl-trna biosynthesis) in Sulfolobus acidocaldarius (strain ATCC 33909 / DSM 639 / JCM 8929 / NBRC 15157 / NCIMB 11770).
